NDP (cpd00354) in ModelSEED biochemistry

formula C5H9O10P2R, charge -2, mass 292.0; SMILES *[C@@H]1O[C@H](COP(=O)([O-])OP(=O)([O-])O)[C@@H](O)[C@H]1O

Synonyms: NDP trianion; NDP(3-); Nucleoside 5'-diphosphate; Nucleoside diphosphate; Purine-ribonucleosides-5-PP; RDP; a purine diphosphate; a purine ribonucleoside 5'-diphosphate

KEGG C00454; MetaCyc Purine-ribonucleosides-5-PP; ChEBI 57930

Formed in:
- AMP + NTP <=> ADP + NDP (rxn00240, EC 2.7.4.10)
- H2O + NTP <=> Phosphate + H+ + NDP (rxn01666, EC 3.6.1.15)
- Pyruvate + NTP <=> Phosphoenolpyruvate + H+ + NDP (rxn01667, EC 2.7.1.40)
- NTP + Deoxycytidine <=> H+ + dCMP + NDP (rxn01668, EC 2.7.1.74)
- O-1,4-alpha-L-Dihydrostreptosyl-streptidine 6-phosphate + NDP-N-methyl-L-glucosamine <=> NDP + Dihydrostreptomycin 6-phosphate (rxn04233)
- ATP + Nucleoside phosphate <=> ADP + NDP (rxn05814, EC 2.7.4.4)
- D-Fructose + NDP-glucose <=> Sucrose + NDP (rxn07221, EC 2.4.1.13)
- NDP-glucose <=> NDP (rxn07224, EC 2.4.1.242)
- Phosphate <=> NDP (rxn07227, EC 2.7.7.8)
- ATP + H+ + NMP <=> ADP + NDP (rxn14391)
- 3-Phosphoglycerate + NDP-glucose <=> NDP + 2-O-(alpha-D-Glucopyranosyl)-3-phospho-D-glycerate (rxn16506, EC 2.4.1.266)
- D-Glucose + NDP-glucose <=> NDP + TRHL (rxn40301)
- NTP + Adenosyl cobinamide <=> H+ + NDP + Adenosyl cobinamide phosphate (rxn48476)
- Phosphate + RNA <=> NDP + RNA(N) (rxn49453)
- H2O + 2'-Deoxyribonucleoside diphosphate + trdox <=> NDP + thioredoxin-dithiol (rxn49534)
- ATP + H+ + a ribonucleoside 5'-phosphate <=> ADP + NDP (rxn49590)
- NTP + phytolmonophosphate <=> NDP + Phytyl diphosphate (rxn50758)
- D-glucose-6-phosphate + NDP-glucose <=> NDP + Trehalose 6-phosphate (rxn53639)
Consumed in:
- ATP + NDP <=> ADP + NTP (rxn00238, EC 2.7.4.6)
- H2O + NDP <=> Phosphate + Nucleotide (rxn05813, EC 3.6.1.6)
- NDP + beta-L-Aldose 1-phosphate <=> Phosphate + H+ + NDP-aldose (rxn06323, EC 2.7.7.37)
- H2O + NDP <=> Phosphate + 2 H+ + Nucleoside 5'-phosphate (rxn40239)
- H2O + NDP <=> Phosphate + 2 H+ + a ribonucleoside 5'-phosphate (rxn50547)